Caption: Merlin exists in an open, inactive form and a closed, active form. Matrix adhesion and the consequent activation of joint integrin-receptor tyrosine kinase signaling activate the serine-threonine kinase PAK. PAK in turn phosphorylates the C-terminus of Merlin, disrupting the intramolecular association that maintains the protein in a closed conformation. The resulting inactivation of Merlin removes a block to cell cycle progression in normal cells. Conversely, engagement of E-cadherin and the ensuing assembly of adherens junctions (AJs) inactivate PAK, leading to an accumulation of the closed, active form of Merlin, which migrates into the nucleus to inhibit CRL4DCAF1. When it is not inhibited by Merlin, CRL4DCAF1 positively regulates a broad oncogenic program of gene expression, which includes mitogenic signaling components, anti-apoptotic proteins, and Hippo pathway target genes. CRL4, cullin-ring E3 ligase 4; DCAF1, DDB1- and CUL4-associated factor 1; PAK, p21-activated kinase. Figure adapted and modified from reference .
Paper: New Strategies in Pleural Mesothelioma: BAP1 and NF2 as Novel Targets for Therapeutic Development and Risk Assessment. Marc Ladanyi, et al. Clin Cancer Res. ;18(17):4485-4490. PMC3432735, F1
Pathway figure: New Strategies in Pleural Mesothelioma: BAP1 and NF2 as Novel Targets for Therapeutic Development and Risk Assessment
